# SAM regulon

Organism: Macrococcus caseolyticus JCSC5402
Source: RegPrecise 3
Regulator type: RNA regulatory element
Size: 17 genes in 8 operons
Method: comparative genomics reconstruction; positions are relative to the first gene's start codon

Regulated operons:
- p20d2-MCCL_1786. Element: ACACTTATCGAGACG... at -166 (score 79.5). Genes: p20d2 (MCCL_1787): Predicted peptidase; MCCL_1786: Hypothetical protein.
- metQ2-SSP0249. Element: TCTTATCCAGAGAGG... at -188 (score 80). Genes: metQ2 (MCCL_0254): Methionine ABC transporter substrate-binding protein; SSP0249 (MCCL_0255): Putative dehydrogenase.
- metN3-metP3-metQ3. Element: TTTTATCAAGAGAGA... at -172 (score 72.9). Genes: metN3 (MCCL_0417): Methionine ABC transporter ATP-binding protein; metP3 (MCCL_0418): Methionine ABC transporter permease protein; metQ3 (MCCL_0419): Methionine ABC transporter substrate-binding protein.
- cysD-metA. Element: ATGCTTATCCAGAGT... at -160 (score 91.2). Genes: cysD (MCCL_0060): O-acetylhomoserine (thiol)-lyase (EC 2.5.1.49); metA (MCCL_0059): Homoserine O-succinyltransferase (EC 2.3.1.46).
- mmuP-metE-MCCL_0331. Element: ACTTATACAGAGAGA... at -150 (score 77.9). Genes: mmuP (MCCL_0329): Probable S-methylmethionine permease; metE (MCCL_0330): Homocysteine S-methyltransferase (EC 2.1.1.10); MCCL_0331: Hypothetical protein.
- mtnE. Element: TCTTATCCAGAGAAG... at -157 (score 81.7). Genes: mtnE (MCCL_0180): N-succinyldiaminopimelate aminotransferase (EC 2.6.1.17).
- metN-metP-metQ. Element: TCTTATCAAGAGAGG... at -173 (score 89.6). Genes: metN (MCCL_0539): Methionine ABC transporter ATP-binding protein; metP (MCCL_0540): Methionine ABC transporter permease protein; metQ (MCCL_0541): Methionine ABC transporter substrate-binding protein.
- metK. Element: TCTCTTATCCAGAGT... at -201 (score 72.1). Genes: metK (MCCL_1498): S-adenosylmethionine synthetase (EC 2.5.1.6).

Biological process: Methionine biosynthesis
Effector: S-adenosylmethionine
Regulator family: RF00162
Regulog: SAM - Staphylococcaceae
